Organism: Homo sapiens
Source: CellChatDB complex, pathway

Members (5):
1. CDH1, CDH15, CDH2, CDH3, CDH4

Category: CDH